TRNP1: pathway-derived functional interactions
Reactome functional interaction network. Organism: Homo sapiens.

- TRNP1 is acted on by [expression control] JUND.